Pathway: lipoprotein biosynthesis (diacylglyceryl transfer)
Organism: Pediococcus pentosaceus (strain ATCC 25745 / CCUG 21536 / LMG 10740 / 183-1w)

Class: Protein modification

Member: Phosphatidylglycerol--prolipoprotein diacylglyceryl transferase, gene lgt (PEPE_0442), UniProt Q03GY4, EC 2.5.1.145
  L-cysteinyl-[prolipoprotein] + a 1,2-diacyl-sn-glycero-3-phospho-(1'-sn-glycerol) = an S-1,2-diacyl-sn-glyceryl-L-cysteinyl-[prolipoprotein] + sn-glycerol 1-phosphate + H(+) [RHEA:56712]
  Location: Cell membrane; Multi-pass membrane protein
  Evidence for the pathway: by sequence model
